Apoptosis Network (SBML model, repository sybila/biodivine-boolean-models) (part 2 of 2)

Publication: PMID 19422837

To understand the design principles of the molecular interaction network associated with the irreversibility of cell apoptosis and the stability of cell surviving, we constructed a Boolean network integrating both the intrinsic and extrinsic pro-apoptotic pathways with pro-survival signal transduction pathways. We performed statistical analyses of the dependences of cell fate on initial states and on input signals. The analyses reproduced the well-known pro- and anti-apoptotic effects of key external signals and network components. We found that the external GF signal by itself did not change the apoptotic ratio from randomly chosen initial states when there is no external TNF signal, but can significantly offset apoptosis induced by the TNF signal. While a complete model produces the expected irreversibility of the apoptosis process, alternative models missing one or more of four selected inter-component connections indicate that the feedback loops directly involving the caspase 3 are essential for maintaining irreversibility of apoptosis. The feedback loops involving P53 showed compensating effects when those involving caspase 3 have been removed. The GF signal significantly increases the stability of the surviving states of the network. The apoptosis network seems to use different modules by design to control the irreversibility of the apoptosis process and the stability of the surviving states. Such a design may accommodate the needed plasticity for the network to adapt to different cellular environments: depending on the strength of external pro-surviving signals, apoptosis can be induced either easily or difficultly by pro-apoptotic signal of varying strengths, but proceed with invariable irreversibility.

- JNK: symbol S_31; in cytosol; initial 0; levels 0-1. Mitogen-activated protein kinase 8 [Homo sapiens (human)]
- Cas8: symbol S_32; in cytosol; initial 0; levels 0-1. Caspase 8, apoptosis-related cysteine peptidase [Homo sapiens(human)]
- Apaf1: symbol S_33; in cytosol; initial 0; levels 0-1. Apoptotic peptidase activating factor 1 [Homo sapiens(human)] Uniprot ID: O14727
- TNFR2: symbol S_34; in cytosol; initial 0; levels 0-1. Tumor necrosis factor receptor superfamily, member 1B [Homo sapiens (human)]
- p53: symbol S_35; in cytosol; initial 0; levels 0-1. Tumor protein p53[Homo sapiens(human)]
- NFkB: symbol S_36; in cytosol; initial 0; levels 0-1. Referring to p65(RelA):p50 heterodimers in this context [1]. Nuclear factor
- cFLIP: symbol S_37; in cytosol; initial 0; levels 0-1. CASP8 and FADD-like apoptosis regulator [Homo sapiens(human)]
- NIK: symbol S_38; in cytosol; initial 0; levels 0-1. Mitogen-activated protein kinase kinase kinase 14 [Homo sapiens(human)] UniProt ID: Q99558
- IAP: symbol S_39; in cytosol; initial 0; levels 0-1. baculoviral IAP repeat-containing 2 (BIRC2) UniProt Accession ID: Q13490 baculoviral IAP repeat-containing 3 (BIRC3) UniProt Accession ID: Q13489 baculoviral IAP repeat-containing 4 (BIRC4)
- A20: symbol S_40; in cytosol; initial 0; levels 0-1. AN1-type zinc finger protein 5 UniProt ID: O76080 alternative names:
- Mito: symbol S_41; in cytosol; initial 0; levels 0-1. Represents the release of apoptotic signals from the mitochondria [1].

Logical rules
- Cas12: level 1 if S_18 = 1; otherwise 0
   inputs: Cas7 (activates)
   Cas7 activates Cas12 [1].
- BAD: level 1 if S_35 = 1 and not (S_29 = 1); otherwise 0
   inputs: AKT (inhibits), p53 (activates)
   BAD is activated by p53 and inactivated by AKT [1].
- IKK: level 1 if S_29 = 1 and not (S_40 = 1) or S_38 = 1 and not (S_40 = 1); otherwise 0
   inputs: AKT (activates), NIK (activates), A20 (inhibits)
   AKT and NIK each activate IKK, while A20 inhibits IKK and is dominant over both activators [1].
- TNFR1: level 1 if S_1 = 1; otherwise 0
   inputs: TNF (activates)
   TNFR1 is activated by TNF [1].
- TRAF2: level 1 if S_34 = 1 or S_26 = 1; otherwise 0
   inputs: RIP (activates), TNFR2 (activates)
   TNFR2 activates TRAF2 [1].  RIP activates TRAF2.
- IkB: level 1 if S_36 = 1 and not (S_4 = 1); otherwise 0
   inputs: IKK (inhibits), NFkB (activates)
   NFkB activates ikb and IKK deactivates ikb and is dominant over the effect of NFkB [1].
- PIP3: level 1 if S_20 = 1 and S_15 = 1 and not (S_22 = 1); otherwise 0
   inputs: PI3K (activates), PIP2 (activates), PTEN (inhibits)
   PI3K and pip2 are both required to activate pip3. PTEN inhibits pip3 and is dominant over all activators [1].
- APC: level 1 if S_25 = 1 and S_33 = 1 and S_41 = 1 and not (S_39 = 1); otherwise 0
   inputs: IAP (inhibits), Cas9 (activates), Apaf1 (activates), Mito (activates)
   Apaf1, Casp9 and Mito are all required to activate APC. IAP inhibits APC [1].
- Apoptosis: level 1 if S_19 = 1; otherwise 0
   inputs: DNADamageEvent (activates)
   DNADamageEvent activates Apoptosis.
- BclX: level 1 if S_36 = 1 and not (S_3 = 1 or S_35 = 1); otherwise 0
   inputs: NFkB (activates), BAD (inhibits), p53 (inhibits)
   NFkB activates BclX, while both BAD and p53 are inhibitor s of BclX and are dominant over NfkB [1].
- Cas6: level 1 if S_27 = 1 and not (S_39 = 1); otherwise 0
   inputs: IAP (inhibits), Cas3 (activates)
   Cas3 is positive regulator of Cas6 and IAP is a negative regulator of Cas6 and is dominant over Cas3 [1].
- JNKK: level 1 if S_17 = 1 and not (S_29 = 1); otherwise 0
   inputs: AKT (inhibits), MEKK1 (activates)
   MEKK1 activates JNKK, while AKT inhibits JNKK and is dominant over MEKK1 [1].
- TRAF: level 1 if S_24 = 1; otherwise 0
   inputs: TRADD (activates)
   TRADD activates TRAF [1].
- PIP2: level 1 if S_16 = 1; otherwise 0
   inputs: GFR (activates)
   GFR activates PIP2 [1].
- GFR: level 1 if S_23 = 1; otherwise 0
   inputs: GF (activates)
   GF activates GFR [1].
- MEKK1: level 1 if S_26 = 1; otherwise 0
   inputs: RIP (activates)
   RIP activates Mekk1 [1].
- Cas7: level 1 if S_9 = 1 and not (S_39 = 1) or S_32 = 1 and not (S_39 = 1); otherwise 0
   inputs: IAP (inhibits), Cas8 (activates), APC (activates)
   Caspase 7 is activated by APC or caspase 8. IAP is a negative regulator of caspase 7 and is dominant over both activators [1].
- DNADamageEvent: level 1 if S_27 = 1; otherwise 0
   inputs: Cas3 (activates)
   Cas3 activates DNADamage [1].
- PI3K: level 1 if S_16 = 1; otherwise 0
   inputs: GFR (activates)
   GFR activates PI3K [1].
- FADD: level 1 if S_24 = 1; otherwise 0
   inputs: TRADD (activates)
   TRADD activates FADD [1].
- PTEN: level 1 if S_35 = 1; otherwise 0
   inputs: p53 (activates)
   p53 activates PTEN [1].
- TRADD: level 1 if S_5 = 1; otherwise 0
   inputs: TNFR1 (activates)
   TNFR1 activates TRADD [1].
- Cas9: level 1 if S_27 = 1 and not (S_29 = 1 or S_39 = 1) or S_2 = 1 and not (S_29 = 1 or S_39 = 1); otherwise 0
   inputs: IAP (inhibits), AKT (inhibits), Cas3 (activates), Cas12 (activates)
- RIP: level 1 if S_24 = 1; otherwise 0
   inputs: TRADD (activates)
   TRADD activates RIP [1].
- Cas3: level 1 if S_12 = 1 and not (S_39 = 1) or S_32 = 1 and not (S_39 = 1) or S_9 = 1 and not (S_39 = 1); otherwise 0
   inputs: Cas6 (activates), IAP (inhibits), Cas8 (activates), APC (activates)
   APC, Cas6, and Cas8 can each activate Cas3. IAP is a negative regulator of Cas3 and is dominant over all positive regulators [1].
- BID: level 1 if S_32 = 1 and S_35 = 1 and not (S_11 = 1) or S_31 = 1 and S_35 = 1 and not (S_11 = 1); otherwise 0
   inputs: Cas8 (activates), BclX (inhibits), JNK (activates), p53 (activates)
   Cas8 and JNK are activators of BID but both require the presence of p53 to activate BID. BclX is an inhibitor of BID and is dominant over all activators [1].
- AKT: level 1 if S_8 = 1; otherwise 0
   inputs: PIP3 (activates)
   PIP3 activates Akt [1, 2].
- Mdm2: level 1 if S_29 = 1 or S_35 = 1; otherwise 0
   inputs: AKT (activates), p53 (activates)
   AKt and p53 each activate Mdm2 [1].
- JNK: level 1 if S_13 = 1; otherwise 0
   inputs: JNKK (activates)
   JNKK activates JNK [1].
- Cas8: level 1 if S_21 = 1 and not (S_37 = 1) or S_12 = 1 and not (S_37 = 1); otherwise 0
   inputs: Cas6 (activates), FADD (activates), cFLIP (inhibits)
   Cas6 and FADD can each independently activate cas8. cFlip is an inhibitor of cas8 and is dominant over both activators [1].
- Apaf1: level 1 if S_35 = 1; otherwise 0
   inputs: p53 (activates)
   p53 activates Apaf1 [1].
- TNFR2: level 1 if S_1 = 1; otherwise 0
   inputs: TNF (activates)
   TNF activates TNFR2 [1].
- p53: level 1 if S_19 = 1 and not (S_30 = 1) or S_31 = 1 and not (S_30 = 1); otherwise 0
   inputs: Mdm2 (inhibits), DNADamageEvent (activates), JNK (activates)
   DNADamageEvent and JNK each activate p53. Mdm2 inhibits p53 and is dominant over both activators [1].
- NFkB: level 1 if not (S_7 = 1); otherwise 0
   inputs: IkB (inhibits)
   IkB inactivates NFkB [1].
- cFLIP: level 1 if S_14 = 1; otherwise 0
   inputs: TRAF (activates)
   TRAF activates cFLIP [1].
- NIK: level 1 if S_6 = 1; otherwise 0
   inputs: TRAF2 (activates)
   TRAF2 activates NIK [1].
- IAP: level 1 if S_36 = 1 and not (S_41 = 1 or S_27 = 1 and S_12 = 1); otherwise 0
   inputs: Cas6 (regulates), Cas3 (inhibits), NFkB (activates), Mito (inhibits)
   NFkB activates IAP. Mito can inhibit IAP and Cas3 and Cas6 jointly inhibit IAP. All inhibitors are dominant over activators[1].
- A20: level 1 if S_36 = 1; otherwise 0
   inputs: NFkB (activates)
   NFkB inhibits A20 [1].
- Mito: level 1 if S_28 = 1 and not (S_11 = 1); otherwise 0
   inputs: BclX (inhibits), BID (activates)
   BID activates Mito, while BclX deactivates Mito and is dominant over BID [1].